# Glycine - Chloroflexia

Organism: Chloroflexia
Source: RegPrecise 3
Regulator type: RNA regulatory element
Genomes: Herpetosiphon aurantiacus ATCC 23779 (5 genes); Roseiflexus sp. RS-1 (5 genes); Roseiflexus castenholzii DSM 13941 (5 genes)

Regulated gene orthologs, most conserved first:
- gcvT (Aminomethyltransferase (glycine cleavage system T protein) (EC 2.1.2.10)): 3 of 3 genomes (Haur_2868, RoseRS_1526, Rcas_2285)
- gcvH (Glycine cleavage system H protein): 3 of 3 genomes (Haur_2869, RoseRS_1525, Rcas_2284)
- gcvP1 (Glycine dehydrogenase [decarboxylating] (glycine cleavage system P1 protein) (EC 1.4.4.2)): 3 of 3 genomes (Haur_2870, RoseRS_1524, Rcas_2283)
- gcvP2 (Glycine dehydrogenase [decarboxylating] (glycine cleavage system P2 protein) (EC 1.4.4.2)): 3 of 3 genomes (Haur_2871, RoseRS_1522, Rcas_2281)
- PF01636 (aminoglycoside phosphotransferase): 2 of 3 genomes (RoseRS_1523, Rcas_2282)
- lplA (Lipoate-protein ligase A): 1 of 3 genomes (Haur_2867)

Biological process: Glycine metabolism
Effector: Glycine
Regulator family: RF00504
